Organism: Sulfolobus acidocaldarius (strain ATCC 33909 / DSM 639 / JCM 8929 / NBRC 15157 / NCIMB 11770)

Member: Alpha-aminoadipate/glutamate carrier protein LysW, gene lysW (Saci_0753), UniProt Q4JAQ0
  Function: Carrier protein that bears the covalently bound substrates for arginine and lysine biosynthesis; bound L-glutamate is sequentially converted to L-ornithine, while bound alpha-aminoadipate (AAA) is sequentially converted to L-lysine.

Sub-pathway: L-alpha-aminoadipate from 2-oxoglutarate
Step 1 of 5: Homocitrate synthase, gene Saci_1304, UniProt Q4J989, EC 2.3.3.14
  acetyl-CoA + 2-oxoglutarate + H2O => (2R)-homocitrate + CoA + H(+) [RHEA:12929] PMID:31330039
  Cofactors: Mg(2+), Mn(2+)
  Regulation: Inhibited by lysine.
  Evidence for the pathway: experimental (PMID:31330039)

Sub-pathway: L-lysine from L-alpha-aminoadipate (Thermus route)
Step 1 of 5: Alpha-aminoadipate--LysW ligase LysX, gene lysX (Saci_0754), UniProt Q4JAP9, EC 6.3.2.43
  [amino-group carrier protein]-C-terminal-L-glutamate + L-2-aminoadipate + ATP = [amino-group carrier protein]-C-terminal-N-(1,4-dicarboxybutan-1-yl)-L-glutamine + ADP + phosphate + H(+) [RHEA:41940] PMID:23434852
  Cofactors: Mg(2+)
  Function: Catalyzes the ATP-dependent formation of a covalent bond between the amino group of alpha-aminoadipate (AAA) and the gamma-carboxyl group of the C-terminal glutamate residue in LysW.
Step 2 of 5: [LysW]-aminoadipate/[LysW]-glutamate kinase, gene lysZ (Saci_0751), UniProt Q4JAQ2, EC 2.7.2.17, 2.7.2.19
  [amino-group carrier protein]-C-terminal-N-(1,4-dicarboxybutan-1-yl)-L-glutamine + ATP = [amino-group carrier protein]-C-terminal-N-(1-carboxy-5-phosphooxy-5-oxopentan-1-yl)-L-glutamine + ADP [RHEA:41944] PMID:23434852
  [amino-group carrier protein]-C-terminal-gamma-(L-glutamyl)-L-glutamate + ATP = [amino-group carrier protein]-C-terminal-gamma-(5-phospho-L-glutamyl)-L-glutamate + ADP [RHEA:52632] PMID:23434852
  Location: Cytoplasm
  Evidence for the pathway: experimental (PMID:23434852)
Step 3 of 5: [LysW]-L-2-aminoadipate/[LysW]-L-glutamate phosphate reductase, gene lysY (Saci_0750), UniProt Q4JAQ3, EC 1.2.1.103, 1.2.1.106
  [amino-group carrier protein]-C-terminal-N-(1-carboxy-5-oxopentan-1-yl)-L-glutamine + phosphate + NADP(+) = [amino-group carrier protein]-C-terminal-N-(1-carboxy-5-phosphooxy-5-oxopentan-1-yl)-L-glutamine + NADPH + H(+) [RHEA:41948] PMID:23434852
  [amino-group carrier protein]-C-terminal-gamma-(L-glutamyl-5-semialdehyde)-L-glutamate + phosphate + NADP(+) = [amino-group carrier protein]-C-terminal-gamma-(5-phospho-L-glutamyl)-L-glutamate + NADPH + H(+) [RHEA:52668] PMID:23434852
  Location: Cytoplasm
  Evidence for the pathway: curator inference (PMID:23434852)
Step 4 of 5: [LysW]-aminoadipate semialdehyde/glutamate semialdehyde transaminase, gene lysJ (Saci_0755), UniProt Q4JAP8, EC 2.6.1.118, 2.6.1.124
  [amino-group carrier protein]-C-terminal-gamma-(L-lysyl)-L-glutamate + 2-oxoglutarate = [amino-group carrier protein]-C-terminal-N-(1-carboxy-5-oxopentan-1-yl)-L-glutamine + L-glutamate [RHEA:41952] PMID:23434852
  [amino-group carrier protein]-C-terminal-gamma-(L-ornithyl)-L-glutamate + 2-oxoglutarate = [amino-group carrier protein]-C-terminal-gamma-(L-glutamyl-5-semialdehyde)-L-glutamate + L-glutamate [RHEA:52672] PMID:23434852
  Cofactors: pyridoxal 5'-phosphate
  Location: Cytoplasm
  Evidence for the pathway: curator inference (PMID:23434852)
Step 5 of 5: [LysW]-lysine/[LysW]-ornithine hydrolase, gene lysK (Saci_0756), UniProt Q4JAP7, EC 3.5.1.130, 3.5.1.132
  [amino-group carrier protein]-C-terminal-gamma-(L-lysyl)-L-glutamate + H2O = [amino-group carrier protein]-C-terminal-L-glutamate + L-lysine [RHEA:48684] PMID:23434852
  [amino-group carrier protein]-C-terminal-gamma-(L-ornithyl)-L-glutamate + H2O = [amino-group carrier protein]-C-terminal-L-glutamate + L-ornithine [RHEA:52676] PMID:23434852
  Cofactors: Zn(2+), Co(2+)
  Location: Cytoplasm
  Function: Catalyzes the release of L-lysine from [LysW]-gamma-L-lysine and the release of L-ornithine from [LysW]-L-ornithine.
  Evidence for the pathway: curator inference (PMID:23434852)

Pathway: L-lysine biosynthesis via AAA pathway (amino-acid biosynthesis) in Sulfolobus acidocaldarius (strain ATCC 33909 / DSM 639 / JCM 8929 / NBRC 15157 / NCIMB 11770).
